# Metabolic pathways (part 11 of 40)
KEGG reference pathway map01100

Arginine biosynthesis, glutamate => acetylcitrulline => arginine (module M00845):
Step 2: N-Acetyl-L-glutamate <=> N-Acetyl-L-glutamate 5-phosphate. Reaction R02649: ATP + N-Acetyl-L-glutamate <=> ADP + N-Acetyl-L-glutamate 5-phosphate [EC 2.7.2.8]. Catalysed by acetylglutamate kinase (argB, K00930); N-acetyl-gamma-glutamyl-phosphate reductase / acetylglutamate kinase (ARG56, K12659); bifunctional N-acetylglutamate synthase/kinase (K22478).
Step 3: N-Acetyl-L-glutamate 5-phosphate <=> N-Acetyl-L-glutamate 5-semialdehyde. Reaction R03443: N-Acetyl-L-glutamate 5-semialdehyde + Orthophosphate + NADP+ <=> N-Acetyl-L-glutamate 5-phosphate + NADPH + H+ [EC 1.2.1.38]. Catalysed by N-acetyl-gamma-glutamyl-phosphate reductase (argC, K00145); N-acetyl-gamma-glutamyl-phosphate reductase / acetylglutamate kinase (ARG56, K12659).
Step 4: N-Acetyl-L-glutamate 5-semialdehyde <=> N-Acetylornithine. Reaction R02283: N-Acetylornithine + 2-Oxoglutarate <=> N-Acetyl-L-glutamate 5-semialdehyde + L-Glutamate [EC 2.6.1.11]. Catalysed by acetylornithine aminotransferase (argD, K00818); acetylornithine/N-succinyldiaminopimelate aminotransferase (argD, K00821).
Step 5: N-Acetylornithine + Carbamoyl phosphate <=> N-Acetyl-L-citrulline. Reaction R07245: Carbamoyl phosphate + N-Acetylornithine <=> Orthophosphate + N-Acetyl-L-citrulline [EC 2.1.3.9]. Catalysed by N-acetylornithine carbamoyltransferase (argF, K09065).
Step 6: N-Acetyl-L-citrulline <=> L-Citrulline. Reaction R09107: N-Acetyl-L-citrulline + H2O <=> Acetate + L-Citrulline [EC 3.5.1.16]. Catalysed by acetylornithine deacetylase (argE, K01438).
Step 7: L-Citrulline + L-Aspartate <=> N-(L-Arginino)succinate. Reaction R01954: ATP + L-Citrulline + L-Aspartate <=> AMP + Diphosphate + N-(L-Arginino)succinate [EC 6.3.4.5]. Catalysed by argininosuccinate synthase (argG, ASS1, K01940).
Step 8: N-(L-Arginino)succinate <=> L-Arginine + Fumarate. Reaction R01086: N-(L-Arginino)succinate <=> Fumarate + L-Arginine [EC 4.3.2.1]. Catalysed by argininosuccinate lyase (argH, ASL, K01755); argininosuccinate lyase / amino-acid N-acetyltransferase (argHA, K14681).

Aurachin biosynthesis, anthranilate => aurachin A (module M00848):
Step 1: Anthranilate <=> Anthraniloyl-CoA. Reaction R00982: ATP + Anthranilate + CoA <=> AMP + Diphosphate + Anthraniloyl-CoA [EC 6.2.1.32]. Catalysed by anthranilate-CoA ligase (auaEII, K09460); anthranilate-CoA ligase (pqsA, K18000).
Step 2: Anthraniloyl-CoA <=> 2-Methylquinolin-4-ol. Reaction R12049: Anthraniloyl-CoA + 2 Malonyl-CoA <=> 2-Methylquinolin-4-ol + 3 CO2 + 3 CoA [EC 2.3.1.-]. Catalysed by acyl carrier protein (acpP, acpM, K02078); PKS ketosynthase (KS/KS alpha) (auaC, K14245); PKS chain-length factor (CLF/KS beta) (auaD, K14246); anthranilate-CoA-ACP transferase (auaE, K22798).
Step 3: 2-Methylquinolin-4-ol <=> Aurachin D. Reaction R12050: 2-Methylquinolin-4-ol + trans,trans-Farnesyl diphosphate <=> Aurachin D + Diphosphate [EC 2.5.1.-]. Catalysed by 2-methyl-4-hydroxyquinoline prenyltransferase (auaA, K22799).
Step 4: Aurachin D <=> Aurachin C. Reaction R12051: Aurachin D + NADPH + H+ + Oxygen <=> Aurachin C + NADP+ + H2O [EC 1.14.13.-]. Catalysed by aurachin D monooxygenase (auaF, K22800).
Step 5: Aurachin C <=> 4-Hydroxy-2-methyl-3-oxo-4-[(2E,6E)-farnesyl]-3,4-dihydroquinoline 1-oxide. Reaction R11382: Aurachin C + NADH + H+ + Oxygen <=> 4-Hydroxy-2-methyl-3-oxo-4-[(2E,6E)-farnesyl]-3,4-dihydroquinoline 1-oxide + NAD+ + H2O [EC 1.14.13.222]. Catalysed by aurachin C monooxygenase/isomerase (auaG, K21272). Alternatively: Reaction R11383: Aurachin C + NADPH + H+ + Oxygen <=> 4-Hydroxy-2-methyl-3-oxo-4-[(2E,6E)-farnesyl]-3,4-dihydroquinoline 1-oxide + NADP+ + H2O [EC 1.14.13.222]. Catalysed by aurachin C monooxygenase/isomerase (auaG, K21272).
Step 6: 4-Hydroxy-2-methyl-3-oxo-4-[(2E,6E)-farnesyl]-3,4-dihydroquinoline 1-oxide <=> Aurachin B. Reaction R11149: Aurachin B + NAD+ + H2O <=> 4-Hydroxy-2-methyl-3-oxo-4-[(2E,6E)-farnesyl]-3,4-dihydroquinoline 1-oxide + NADH + H+ [EC 1.1.1.394]. Catalysed by aurachin B dehydrogenase (auaH, K21271).
Step 7: Aurachin B <=> Aurachin B epoxide. Reaction R12052: Aurachin B + NADPH + H+ + Oxygen <=> Aurachin B epoxide + NADP+ + H2O [EC 1.14.13.-]. Catalysed by aurachin B monooxygenase (auaJ, K22801). Alternatively: Reaction R12053: Aurachin B + NADH + H+ + Oxygen <=> Aurachin B epoxide + NAD+ + H2O [EC 1.14.13.-]. Catalysed by aurachin B monooxygenase (auaJ, K22801).
Step 8: Reaction R12054: Aurachin B epoxide <=> Aurachin A. Catalysed by aurichin B epoxide hydrolase (auaI, K22802).

Validamycin A biosynthesis, sedoheptulopyranose-7P => validamycin A (module M00815):
Step 1: alpha-D-Sedoheptulopyranose 7-phosphate <=> 2-epi-5-epi-Valiolone. Reaction R10937 (acbC), as in step 1 of module M00814.
Step 2: Reaction R11079: 2-epi-5-epi-Valiolone <=> 5-epi-Valiolone [EC 5.1.3.33]. Catalysed by 2-epi-5-epi-valiolone epimerase (cetB, valD, K20431).
Step 3: 5-epi-Valiolone <=> Valienone. Reaction R11233: 5-epi-Valiolone <=> Valienone + H2O [EC 4.2.1.-]. Catalysed by 5-epi-valiolone dehydratase (valK, K20432).
Step 4: Valienone <=> Valienone 7-phosphate. Reaction R11234: Valienone + ATP <=> Valienone 7-phosphate + ADP [EC 2.7.1.214]. Catalysed by C7-cyclitol 7-kinase (valC, K20433).
Step 5: Reaction R11236: Valienone 7-phosphate <=> Validone 7-phosphate. Catalysed by cyclitol reductase (valN, K20434).
Step 6: Reaction R11238: Validone 7-phosphate <=> Validamine 7-phosphate. Catalysed by validone 7-phosphate aminotransferase (valM, K20435).
Step 7: New starting compound: Validoxylamine A 7'-phosphate <=> Validoxylamine A. Reaction R11240: Validoxylamine A 7'-phosphate + H2O <=> Validoxylamine A + Orthophosphate [EC 3.1.3.101]. Catalysed by validoxylamine A 7'-phosphate phosphatase (vldH, K20437).
Step 8: Validoxylamine A <=> Validamycin A. Reaction R11241: Validoxylamine A + UDP-glucose <=> Validamycin A + UDP [EC 2.4.1.338]. Catalysed by validoxylamine A glucosyltransferase (valG, K20438).

Gibberellin A12 biosynthesis, plants, GAPP => GA12 (module M00927):
Step 1: Geranylgeranyl diphosphate <=> ent-Copalyl diphosphate. Reaction R02068 (ent-copalyl diphosphate synthase, CPS-KS), as in step 1 of module M00929.
Step 2: ent-Copalyl diphosphate <=> ent-Kaurene. Reaction R05092 (ent-kaurene synthase, CPS-KS), as in step 2 of module M00929.
Step 3: ent-Kaurene <=> Kaur-16-en-18-ol. Reaction R06291 (GA3, CYP503), as in step 3 of module M00929.
Step 4: Kaur-16-en-18-ol <=> Kaur-16-en-18-al. Reaction R06292 (GA3, CYP503), as in step 4 of module M00929.
Step 5: Kaur-16-en-18-al <=> Kaur-16-en-18-oic acid. Reaction R06293 (GA3, CYP503), as in step 5 of module M00929.
Step 6: Kaur-16-en-18-oic acid <=> ent-7alpha-Hydroxykaur-16-en-19-oic acid. Reaction R06294 (KAO, P450I), as in step 6 of module M00929.
Step 7: ent-7alpha-Hydroxykaur-16-en-19-oic acid <=> Gibberellin A12 aldehyde. Reaction R06295 (KAO, P450I), as in step 7 of module M00929.
Step 8: Gibberellin A12 aldehyde <=> Gibberellin A12. Reaction R06297: Gibberellin A12 aldehyde + [Reduced NADPH---hemoprotein reductase] + Oxygen <=> Gibberellin A12 + [Oxidized NADPH---hemoprotein reductase] + H2O [EC 1.14.14.107]. Catalysed by ent-kaurenoic acid monooxygenase (KAO, CYP88A, K04123).

Fumagillin biosynthesis, farnesyl-PP => fumagillin (module M00969):
Step 1: trans,trans-Farnesyl diphosphate <=> (+)-exo-beta-Bergamotene. Reaction R13104: trans,trans-Farnesyl diphosphate <=> (+)-exo-beta-Bergamotene + Diphosphate [EC 4.2.3.211]. Catalysed by (+)-exo-beta-bergamotene synthase (AF520, K22569).
Step 2: (+)-exo-beta-Bergamotene <=> 5-Dehydro-6-demethoxyfumagillol. Reaction R13117: (+)-exo-beta-Bergamotene + 2 [Reduced NADPH---hemoprotein reductase] + 3 Oxygen <=> 5-Dehydro-6-demethoxyfumagillol + 2 [Oxidized NADPH---hemoprotein reductase] + 3 H2O [EC 1.14.14.184]. Catalysed by 5-dehydro-6-demethoxyfumagillol synthase (AF510, K21295).
Step 3: 5-Dehydro-6-demethoxyfumagillol <=> 5-Dehydro-6-demethoxy-6-hydroxyfumagillol. Reaction R13122: 5-Dehydro-6-demethoxyfumagillol + 2-Oxoglutarate + Oxygen <=> 5-Dehydro-6-demethoxy-6-hydroxyfumagillol + Succinate + CO2 [EC 1.14.11.82]. Catalysed by 5-dehydro-6-demethoxyfumagillol dioxygenase (AF480, K22570).
Step 4: 5-Dehydro-6-demethoxy-6-hydroxyfumagillol <=> 5-Dehydrofumagillol. Reaction R13123: S-Adenosyl-L-methionine + 5-Dehydro-6-demethoxy-6-hydroxyfumagillol <=> S-Adenosyl-L-homocysteine + 5-Dehydrofumagillol [EC 2.1.1.387]. Catalysed by 5-dehydro-6-demethoxy-6-hydroxyfumagillol O-methyltransferase (AF390-400, fmaD, K22571).
Step 5: 5-Dehydrofumagillol <=> Fumagillol. Reaction R13106: Fumagillol + NADP+ <=> 5-Dehydrofumagillol + NADPH + H+ [EC 1.1.1.437]. Catalysed by 5-dehydrofumagillol 5-reductase (AF490, K22572).
Step 6: New starting compound: Malonyl-CoA <=> Dodecapentaenoyl-[acyl-carrier protein]. Reaction R13145: Acetyl-CoA + 5 Malonyl-CoA + Acyl-carrier protein <=> Dodecapentaenoyl-[acyl-carrier protein] [EC 2.3.1.-]. Catalysed by fumagillin biosynthesis polyketide synthase (AF370, K22573).
Step 7: Fumagillol + Dodecapentaenoyl-[acyl-carrier protein] <=> Prefumagillin. Reaction R13146: Fumagillol + Dodecapentaenoyl-[acyl-carrier protein] <=> Prefumagillin + Acyl-carrier protein. Catalysed by fumagillin biosynthesis transferase (AF380, K22574).
Step 8: Reaction R13147: Prefumagillin <=> Fumagillin. Catalysed by fumagillin biosynthesis monooxygenase (AF470, K22575).

Sanguinarine biosynthesis, (S)-reticuline => sanguinarine (module M00945):
Step 1: (S)-Reticuline <=> (S)-Scoulerine. Reaction R03831 (BBE1), as in step 1 of module M00946.
Step 2: (S)-Scoulerine <=> (S)-Cheilanthifoline. Reaction R03834: (S)-Scoulerine + [Reduced NADPH---hemoprotein reductase] + Oxygen <=> (S)-Cheilanthifoline + [Oxidized NADPH---hemoprotein reductase] + 2 H2O [EC 1.14.19.65]. Catalysed by (S)-cheilanthifoline synthase (CYP719A14, K21070).
Step 3: (S)-Cheilanthifoline <=> Stylopine. Reaction R04690: (S)-Cheilanthifoline + [Reduced NADPH---hemoprotein reductase] + Oxygen <=> Stylopine + [Oxidized NADPH---hemoprotein reductase] + 2 H2O [EC 1.14.19.64]. Catalysed by (S)-stylopine/(S)-canadine/(S)-nandinine synthase (CYP719A1_2_3_13, K13395).
Step 4: Stylopine <=> (S)-cis-N-Methylstylopine. Reaction R04691: Stylopine + S-Adenosyl-L-methionine <=> (S)-cis-N-Methylstylopine + S-Adenosyl-L-homocysteine [EC 2.1.1.122]. Catalysed by (S)-tetrahydroprotoberberine N-methyltransferase (K13396).
Step 5: (S)-cis-N-Methylstylopine <=> Protopine. Reaction R04700: (S)-cis-N-Methylstylopine + [Reduced NADPH---hemoprotein reductase] + Oxygen <=> Protopine + [Oxidized NADPH---hemoprotein reductase] + H2O [EC 1.14.14.97]. Catalysed by methyltetrahydroprotoberberine 14-monooxygenase (CYP82N4, K21692).
Step 6: Protopine <=> 6-Hydroxyprotopine. Reaction R04699: Protopine + [Reduced NADPH---hemoprotein reductase] + Oxygen <=> 6-Hydroxyprotopine + [Oxidized NADPH---hemoprotein reductase] + H2O [EC 1.14.14.98]. Catalysed by protopine 6-monooxygenase (CYP82N2_3, K21693).
Step 7: 6-Hydroxyprotopine <=> Dihydrosanguinarine. Reaction R04701: 6-Hydroxyprotopine <=> Dihydrosanguinarine + 2 H2O. Non-enzymatic.
Step 8: Dihydrosanguinarine <=> Sanguinarine. Reaction R04703: Dihydrosanguinarine + Oxygen + H+ <=> Sanguinarine + Hydrogen peroxide [EC 1.3.3.8, 1.5.3.12]. Catalysed by tetrahydroprotoberberine oxidase / dihydrobenzophenanthridine oxidase (STOX, DBOX, K22089).

Benzoxazinoid biosynthesis, indoleglycerol phosphate => DIMBOA-glucoside (module M00952):
Step 1: Indoleglycerol phosphate <=> Indole. Reaction R02340: Indoleglycerol phosphate <=> Indole + D-Glyceraldehyde 3-phosphate [EC 4.1.2.8, 4.2.1.20]. Catalysed by tryptophan synthase alpha chain (trpA, K01695); tryptophan synthase beta chain (trpB, K01696); tryptophan synthase beta chain (trpB, K06001); indole-3-glycerol-phosphate lyase (BX1, IGL, K13222).
Step 2: Indole <=> Indolin-2-one. Reaction R07403: Indole + [Reduced NADPH---hemoprotein reductase] + Oxygen <=> Indolin-2-one + [Oxidized NADPH---hemoprotein reductase] + H2O [EC 1.14.14.153]. Catalysed by indole-2-monooxygenase (BX2, CYP71C4, K13223).
Step 3: Indolin-2-one <=> 3-Hydroxyindolin-2-one. Reaction R07421: Indolin-2-one + [Reduced NADPH---hemoprotein reductase] + Oxygen <=> 3-Hydroxyindolin-2-one + [Oxidized NADPH---hemoprotein reductase] + H2O [EC 1.14.14.157]. Catalysed by indolin-2-one monooxygenase (BX3, CYP71C2, K13224).
Step 4: 3-Hydroxyindolin-2-one <=> HBOA. Reaction R07422: 3-Hydroxyindolin-2-one + [Reduced NADPH---hemoprotein reductase] + Oxygen <=> HBOA + [Oxidized NADPH---hemoprotein reductase] + H2O [EC 1.14.14.109]. Catalysed by 3-hydroxyindolin-2-one monooxygenase (BX4, CYP71C1, K13225).
Step 5: HBOA <=> DIBOA. Reaction R07423: HBOA + [Reduced NADPH---hemoprotein reductase] + Oxygen <=> DIBOA + [Oxidized NADPH---hemoprotein reductase] + H2O [EC 1.14.14.110]. Catalysed by 2-hydroxy-1,4-benzoxazin-3-one monooxygenase (BX5, CYP71C3, K13226).
Step 6: DIBOA <=> DIBOA-glucoside. Reaction R07426: UDP-glucose + DIBOA <=> UDP + DIBOA-glucoside [EC 2.4.1.202]. Catalysed by UDP-glucosyltransferase BX8/BX9 (BX8_9, K13227).
Step 7: DIBOA-glucoside <=> TRIBOA-glucoside. Reaction R08972: DIBOA-glucoside + 2-Oxoglutarate + Oxygen <=> TRIBOA-glucoside + Succinate + CO2 [EC 1.14.11.59]. Catalysed by 2,4-dihydroxy-1,4-benzoxazin-3-one-glucoside dioxygenase (BX6, K13229).
Step 8: TRIBOA-glucoside <=> DIMBOA-glucoside. Reaction R08973: S-Adenosyl-L-methionine + TRIBOA-glucoside <=> S-Adenosyl-L-homocysteine + DIMBOA-glucoside [EC 2.1.1.241]. Catalysed by 2,4,7-trihydroxy-1,4-benzoxazin-3-one-glucoside 7-O-methyltransferase (BX7, K13230).

Mugineic acid biosynthesis, methionine => 3-epihydroxymugineic acid (module M00953):
Step 1: L-Methionine <=> S-Adenosyl-L-methionine. Reaction R00177 (metK), as in step 1 of module M00034.
Step 2: S-Adenosyl-L-methionine <=> Nicotianamine. Reaction R00075: 3 S-Adenosyl-L-methionine <=> 3 5'-Methylthioadenosine + Nicotianamine [EC 2.5.1.43]. Catalysed by nicotianamine synthase (NAS, K05953).
Step 3: Nicotianamine <=> 3''-Deamino-3''-oxonicotianamine. Reaction R07277: Nicotianamine + 2-Oxoglutarate <=> 3''-Deamino-3''-oxonicotianamine + L-Glutamate [EC 2.6.1.80]. Catalysed by nicotianamine aminotransferase (NAAT, K14271).
Step 4: 3''-Deamino-3''-oxonicotianamine <=> 2'-Deoxymugineic acid. Reaction R07141: 2'-Deoxymugineic acid + NAD+ <=> 3''-Deamino-3''-oxonicotianamine + NADH + H+ [EC 1.1.1.285]. Catalysed by 3''-deamino-3''-oxonicotianamine reductase (DMAS1, K22374). Alternatively: Reaction R07142: 2'-Deoxymugineic acid + NADP+ <=> 3''-Deamino-3''-oxonicotianamine + NADPH + H+ [EC 1.1.1.285]. Catalysed by 3''-deamino-3''-oxonicotianamine reductase (DMAS1, K22374).
Step 5: 2'-Deoxymugineic acid <=> Mugineic acid. Reaction R07185: 2'-Deoxymugineic acid + 2-Oxoglutarate + Oxygen <=> Mugineic acid + Succinate + CO2 [EC 1.14.11.24]. Catalysed by 2'-deoxymugineic-acid 2'-dioxygenase / mugineic-acid 3-dioxygenase (IDS3_2, K18054).
Step 6: Mugineic acid <=> 3-Epihydroxymugineic acid. Reaction R07186: Mugineic acid + 2-Oxoglutarate + Oxygen <=> 3-Epihydroxymugineic acid + Succinate + CO2 [EC 1.14.11.25]. Catalysed by 2'-deoxymugineic-acid 2'-dioxygenase / mugineic-acid 3-dioxygenase (IDS3_2, K18054).
Step 7: From the product of step 4: 2'-Deoxymugineic acid <=> 3-Epihydroxy-2'-deoxymugineic acid. Reaction R07187: 2'-Deoxymugineic acid + 2-Oxoglutarate + Oxygen <=> 3-Epihydroxy-2'-deoxymugineic acid + Succinate + CO2 [EC 1.14.11.25]. Catalysed by 2'-deoxymugineic-acid 2'-dioxygenase / mugineic-acid 3-dioxygenase (IDS3_2, K18054).
Step 8: 3-Epihydroxy-2'-deoxymugineic acid <=> 3-Epihydroxymugineic acid. Reaction R12826: 3-Epihydroxy-2'-deoxymugineic acid + 2-Oxoglutarate + Oxygen <=> 3-Epihydroxymugineic acid + Succinate + CO2 [EC 1.14.11.24]. Catalysed by 2'-deoxymugineic-acid 2'-dioxygenase / mugineic-acid 3-dioxygenase (IDS3_2, K18054).

Coenzyme A biosynthesis, archaea, 2-oxoisovalerate => 4-phosphopantoate => CoA (module M00914):
Step 1: 3-Methyl-2-oxobutanoic acid <=> 2-Dehydropantoate. Reaction R01226: 5,10-Methylenetetrahydrofolate + 3-Methyl-2-oxobutanoic acid + H2O <=> Tetrahydrofolate + 2-Dehydropantoate [EC 2.1.2.11]. Catalysed by 3-methyl-2-oxobutanoate hydroxymethyltransferase (panB, K00606).
Step 2: 2-Dehydropantoate <=> (R)-Pantoate. Reaction R02472: (R)-Pantoate + NADP+ <=> 2-Dehydropantoate + NADPH + H+ [EC 1.1.1.169]. Catalysed by 2-dehydropantoate 2-reductase (panE, apbA, K00077); 2-dehydropantoate 2-reductase (panG, K24263).
Step 3: (R)-Pantoate <=> (R)-4-Phosphopantoate. Reaction R09378: ATP + (R)-Pantoate <=> ADP + (R)-4-Phosphopantoate [EC 2.7.1.169]. Catalysed by pantoate kinase (pok, K06982).
Step 4: (R)-4-Phosphopantoate <=> D-4'-Phosphopantothenate. Reaction R09379: ATP + (R)-4-Phosphopantoate + beta-Alanine <=> AMP + Diphosphate + D-4'-Phosphopantothenate [EC 6.3.2.36]. Catalysed by 4-phosphopantoate---beta-alanine ligase (pps, K09722).
Step 5: D-4'-Phosphopantothenate <=> (R)-4'-Phosphopantothenoyl-L-cysteine. Reaction R04231: CTP + D-4'-Phosphopantothenate + L-Cysteine <=> CMP + Diphosphate + (R)-4'-Phosphopantothenoyl-L-cysteine [EC 6.3.2.5]. Catalysed by phosphopantothenoylcysteine decarboxylase / phosphopantothenate---cysteine ligase (coaBC, dfp, K13038).
Step 6: (R)-4'-Phosphopantothenoyl-L-cysteine <=> Pantetheine 4'-phosphate. Reaction R03269: (R)-4'-Phosphopantothenoyl-L-cysteine <=> Pantetheine 4'-phosphate + CO2 [EC 4.1.1.36]. Catalysed by phosphopantothenoylcysteine decarboxylase (PPCDC, coaC, K01598); phosphopantothenoylcysteine decarboxylase / phosphopantothenate---cysteine ligase (coaBC, dfp, K13038).
Step 7: Pantetheine 4'-phosphate <=> Dephospho-CoA. Reaction R03035: ATP + Pantetheine 4'-phosphate <=> Diphosphate + Dephospho-CoA [EC 2.7.7.3]. Catalysed by pantetheine-phosphate adenylyltransferase (coaD, kdtB, K00954); pantetheine-phosphate adenylyltransferase (K02201); phosphopantetheine adenylyltransferase / dephospho-CoA kinase (COASY, K02318).
Step 8: Dephospho-CoA <=> CoA. Reaction R12608: GTP + Dephospho-CoA <=> GDP + CoA [EC 2.7.1.237, 2.7.1.-]. Catalysed by GTP-dependent dephospho-CoA kinase (dpck, K09735).

Mycinamicin biosynthesis, malonyl-CoA + methylmalonyl-CoA => protomycinolide IV => mycinamicin II (module M00934):
Step 1: Malonyl-CoA + Methylmalonyl-CoA <=> Protomycinolide IV. Reaction R12660: 3 Malonyl-CoA + 5 Methylmalonyl-CoA + 7 NADPH + 7 H+ <=> Protomycinolide IV + 8 CoA + 8 CO2 + 4 H2O + 7 NADP+. Catalysed by protomycinolide IV synthase 1 (mycAI, K24528); protomycinolide IV synthase 2 (mycAII, K24559); protomycinolide IV synthase 3 (mycAIII, K24560); protomycinolide IV synthase 4 (mycAIV, K24561); protomycinolide IV synthase 5 (mycAV, K24562).
Step 2: Protomycinolide IV <=> Mycinamicin VIII. Reaction R10876: dTDP-D-desosamine + Protomycinolide IV <=> Mycinamicin VIII + dTDP [EC 2.4.1.-]. Catalysed by protomycinolide IV desosaminyltransferase (mycB, K24529).
Step 3: Mycinamicin VIII <=> Mycinamicin VII. Reaction R10875: Mycinamicin VIII + NADPH + Oxygen + H+ <=> Mycinamicin VII + NADP+ + H2O [EC 1.14.13.-]. Catalysed by mycinamicin VIII C21 methyl hydroxylase (mycCI, CYP105L2, K24292); ferredoxin (mycCII, K24530).
Step 4: Mycinamicin VII <=> Mycinamicin VI. Reaction R10874: dTDP-6-deoxy-D-allose + Mycinamicin VII <=> Mycinamicin VI + dTDP [EC 2.4.1.-]. Catalysed by mycinamicin VII 6-deoxyallosyltransferase (mycD, K24531).
Step 5: Mycinamicin VI <=> Mycinamicin III. Reaction R09822: Mycinamicin VI + S-Adenosyl-L-methionine <=> Mycinamicin III + S-Adenosyl-L-homocysteine [EC 2.1.1.238]. Catalysed by mycinamicin VI 2''-O-methyltransferase (mycE, K21540).
Step 6: Mycinamicin III <=> Mycinamicin IV. Reaction R09823: Mycinamicin III + S-Adenosyl-L-methionine <=> Mycinamicin IV + S-Adenosyl-L-homocysteine [EC 2.1.1.237]. Catalysed by mycinamicin III 3''-O-methyltransferase (mycF, K21539).
Step 7: Mycinamicin IV <=> Mycinamicin V. Reaction R10877: Mycinamicin IV + NADPH + Oxygen + H+ <=> Mycinamicin V + NADP+ + H2O [EC 1.14.13.-]. Catalysed by mycinamicin IV hydroxylase/epoxidase (mycG, CYP107E1, K24390).
Step 8: Mycinamicin V <=> Mycinamicin II. Reaction R10878: Mycinamicin V + NADPH + Oxygen + H+ <=> Mycinamicin II + NADP+ + H2O [EC 1.14.13.-]. Catalysed by mycinamicin IV hydroxylase/epoxidase (mycG, CYP107E1, K24390).

Gibberellin A4/A1 biosynthesis, plants, GA12/GA53 => GA4/GA1 (module M00928):
Step 1: Gibberellin A12 <=> Gibberellin A15 open lactone. Reaction R06322: Gibberellin A12 + 2-Oxoglutarate + Oxygen <=> Gibberellin A15 open lactone + Succinate + CO2 [EC 1.14.11.12]. Catalysed by gibberellin-44 dioxygenase (GA20ox, K05282).
Step 2: Gibberellin A15 open lactone <=> Gibberellin A24. Reaction R06323: Gibberellin A15 open lactone + 2-Oxoglutarate + Oxygen <=> Gibberellin A24 + Succinate + CO2 + H2O [EC 1.14.11.12]. Catalysed by gibberellin-44 dioxygenase (GA20ox, K05282).
Step 3: Gibberellin A24 <=> Gibberellin A9. Reaction R06326: Gibberellin A24 <=> Gibberellin A9 + CO2 [EC 1.14.11.12]. Catalysed by gibberellin-44 dioxygenase (GA20ox, K05282).
Step 4: Gibberellin A9 <=> Gibberellin A4. Reaction R06336: Gibberellin A9 + 2-Oxoglutarate + Oxygen <=> Gibberellin A4 + Succinate + CO2 [EC 1.14.11.15]. Catalysed by gibberellin 3beta-dioxygenase (GA3ox, K04124).
Step 5: New starting compound: Gibberellin A53 <=> Gibberellin A44 diacid. Reaction R05097: Gibberellin A53 + 2-Oxoglutarate + Oxygen <=> Gibberellin A44 diacid + Succinate + CO2 [EC 1.14.11.12]. Catalysed by gibberellin-44 dioxygenase (GA20ox, K05282).
Step 6: Gibberellin A44 diacid <=> Gibberellin A19. Reaction R03806: Gibberellin A44 diacid + 2-Oxoglutarate + Oxygen <=> Gibberellin A19 + Succinate + CO2 + H2O [EC 1.14.11.12]. Catalysed by gibberellin-44 dioxygenase (GA20ox, K05282).
Step 7: Gibberellin A19 <=> Gibberellin A20. Reaction R03807: Gibberellin A19 + 2 2-Oxoglutarate + 2 Oxygen <=> Gibberellin A20 + 3 CO2 + 2 Succinate + H2O [EC 1.14.11.12]. Catalysed by gibberellin-44 dioxygenase (GA20ox, K05282).
Step 8: Gibberellin A20 <=> Gibberellin A1. Reaction R03009: Gibberellin A20 + 2-Oxoglutarate + Oxygen <=> Gibberellin A1 + Succinate + CO2 [EC 1.14.11.15]. Catalysed by gibberellin 3beta-dioxygenase (GA3ox, K04124).

Ubiquinone biosynthesis, O2-independent, prokaryotes, chorismate (+ polyprenyl-PP) => ubiquinol (module M00989):
Step 1: Chorismate <=> 4-Hydroxybenzoate. Reaction R01302 (ubiC, xanB2), as in step 1 of module M00117.
Step 2: 4-Hydroxybenzoate + all-trans-Polyprenyl diphosphate <=> 4-Hydroxy-3-polyprenylbenzoate. Reaction R05000 (ubiA, COQ2), as in step 2 of module M00117.
Step 3: 4-Hydroxy-3-polyprenylbenzoate <=> 2-Polyprenylphenol. Reaction R04985 (ubiD, ubiX), as in step 3 of module M00117.
Step 4: 2-Polyprenylphenol <=> 2-Polyprenyl-6-hydroxyphenol. Reaction R13439: 2-Polyprenylphenol + Prephenate + Acceptor <=> 2-Polyprenyl-6-hydroxyphenol + Phenylpyruvate + CO2 + Reduced acceptor [EC 1.97.1.15]. Catalysed by 2-(all-trans-polyprenyl)phenol 6-hydroxylase (prephenate) UbiU (ubiU, K24844); 2-(all-trans-polyprenyl)phenol 6-hydroxylase (prephenate) UbiV (ubiV, K24845).
Step 5: 2-Polyprenyl-6-hydroxyphenol <=> 2-Polyprenyl-6-methoxyphenol. Reaction R08769 (ubiG), as in step 5 of module M00117.
Step 6: 2-Polyprenyl-6-methoxyphenol <=> 2-Methoxy-6-all-trans-polyprenyl-1,4-benzoquinol. Reaction R13440: 2-Polyprenyl-6-methoxyphenol + Prephenate + Acceptor <=> 2-Methoxy-6-all-trans-polyprenyl-1,4-benzoquinol + Phenylpyruvate + CO2 + Reduced acceptor [EC 1.97.1.15]. Catalysed by 2-(all-trans-polyprenyl)phenol 6-hydroxylase (prephenate) UbiU (ubiU, K24844); 2-(all-trans-polyprenyl)phenol 6-hydroxylase (prephenate) UbiV (ubiV, K24845).
Step 7: 2-Methoxy-6-all-trans-polyprenyl-1,4-benzoquinol <=> 5-Methoxy-2-methyl-3-(all-trans-polyprenyl)benzene-1,4-diol. Reaction R09737 (ubiE, COQ5), as in step 7 of module M00117.
Step 8: 5-Methoxy-2-methyl-3-(all-trans-polyprenyl)benzene-1,4-diol <=> 3-Demethylubiquinol. Reaction R13441: 5-Methoxy-2-methyl-3-(all-trans-polyprenyl)benzene-1,4-diol + Prephenate + Acceptor <=> 3-Demethylubiquinol + Phenylpyruvate + CO2 + Reduced acceptor [EC 1.97.1.15]. Catalysed by 2-(all-trans-polyprenyl)phenol 6-hydroxylase (prephenate) UbiU (ubiU, K24844); 2-(all-trans-polyprenyl)phenol 6-hydroxylase (prephenate) UbiV (ubiV, K24845).
Step 9: 3-Demethylubiquinol <=> Ubiquinol. Reaction R12657 (ubiG), as in step 9 of module M00117.

Nitrogen cycle (module M01069):
Step 1: Nitrogen <=> Ammonia. Reaction R05185: 16 ATP + Nitrogen + 8 Reduced ferredoxin + 8 H+ + 16 H2O <=> 16 Orthophosphate + 16 ADP + 8 Oxidized ferredoxin + 2 Ammonia + Hydrogen [EC 1.18.6.1]. Catalysed by nitrogenase delta subunit (anfG, K00531); nitrogenase molybdenum-iron protein alpha chain (nifD, K02586); nitrogenase iron protein NifH (nifH, K02588); nitrogenase molybdenum-iron protein beta chain (nifK, K02591). Alternatively: Reaction R12084: 12 Reduced ferredoxin + 12 H+ + Nitrogen + 40 ATP + 40 H2O <=> 12 Oxidized ferredoxin + 3 Hydrogen + 2 Ammonia + 40 ADP + 40 Orthophosphate [EC 1.18.6.2]. Catalysed by vanadium-dependent nitrogenase alpha chain (vnfD, K22896); vanadium-dependent nitrogenase beta chain (vnfK, K22897); vanadium nitrogenase delta subunit (vnfG, K22898); vanadium nitrogenase iron protein (vnfH, K22899).
Step 2: Ammonia <=> Hydroxylamine. Reaction R00148: Ammonia + Oxygen + Ubiquinol <=> Hydroxylamine + H2O + Ubiquinone [EC 1.14.99.39]. Catalysed by methane/ammonia monooxygenase subunit B (pmoB-amoB, K10945); methane/ammonia monooxygenase subunit C (pmoC-amoC, K10946); ammonia monooxygenase subunit A (amoA, K28504).
Step 3: Hydroxylamine <=> Nitrite. Reaction R10164: Hydroxylamine + H2O + 4 Ferricytochrome c <=> Nitrite + 4 Ferrocytochrome c + 5 H+ [EC 1.7.2.6]. Catalysed by hydroxylamine dehydrogenase (hao, K10535).
Step 4: Nitrite <=> Nitric oxide. Reaction R00783: Nitric oxide + H2O + Ferricytochrome c <=> Nitrite + Ferrocytochrome c + H+ [EC 1.7.2.1]. Catalysed by nitrite reductase (NO-forming) (nirK, K00368); nitrite reductase (NO-forming) / hydroxylamine reductase (nirS, K15864). Alternatively: Reaction R00785: Nitric oxide + H2O + Oxidized azurin <=> Nitrite + Reduced azurin + H+ [EC 1.7.2.1]. Catalysed by nitrite reductase (NO-forming) (nirK, K00368); nitrite reductase (NO-forming) / hydroxylamine reductase (nirS, K15864).
Step 5: Nitric oxide <=> Nitrous oxide. Reaction R00294: 2 Nitric oxide + 2 Ferrocytochrome c + 2 H+ <=> Nitrous oxide + 2 Ferricytochrome c + H2O [EC 1.7.2.5]. Catalysed by nitric oxide reductase subunit C (norC, K02305); nitric oxide reductase subunit B (norB, K04561).
Step 6: Nitrous oxide <=> Nitrogen. Reaction R02804: Nitrogen + 2 Ferricytochrome c + H2O <=> Nitrous oxide + 2 Ferrocytochrome c + 2 H+ [EC 1.7.2.4]. Catalysed by nitrous-oxide reductase (nosZ, K00376).
Step 7: From the product of step 4: Nitric oxide + Ammonia <=> Hydrazine. Reaction R09799: Nitric oxide + Ammonia + 3 Ferrocytochrome c <=> Hydrazine + H2O + 3 Ferricytochrome c [EC 1.7.2.7]. Catalysed by hydrazine synthase subunit (K20932); hydrazine synthase subunit (K20933); hydrazine synthase subunit (K20934).
Step 8: Hydrazine <=> Nitrogen. Reaction R07174: Hydrazine + 4 Ferricytochrome c <=> Nitrogen + 4 Ferrocytochrome c [EC 1.7.2.8]. Catalysed by hydrazine dehydrogenase (hdh, K20935).

PreQ1 biosynthesis, GTP => 7-Aminomethyl-7-deazaguanine (module M00988):
Step 1: GTP <=> Formamidopyrimidine nucleoside triphosphate. Reaction R00428 (GCH1, folE2, GTP cyclohydrolase I), as in step 1 of module M00126.
Step 2: Formamidopyrimidine nucleoside triphosphate <=> 2,5-Diaminopyrimidine nucleoside triphosphate. Reaction R05046 (GCH1, folE2, GTP cyclohydrolase I), as in step 2 of module M00126.
Step 3: 2,5-Diaminopyrimidine nucleoside triphosphate <=> 2,5-Diamino-6-(5'-triphosphoryl-3',4'-trihydroxy-2'-oxopentyl)-amino-4-oxopyrimidine. Reaction R05048 (GCH1, folE2, GTP cyclohydrolase I), as in step 3 of module M00126.
Step 4: 2,5-Diamino-6-(5'-triphosphoryl-3',4'-trihydroxy-2'-oxopentyl)-amino-4-oxopyrimidine <=> 7,8-Dihydroneopterin 3'-triphosphate. Reaction R04639 (GCH1, folE2, GTP cyclohydrolase I), as in step 4 of module M00126.
Step 5: 7,8-Dihydroneopterin 3'-triphosphate <=> 6-Carboxy-5,6,7,8-tetrahydropterin. Reaction R09959: 7,8-Dihydroneopterin 3'-triphosphate + H2O <=> 6-Carboxy-5,6,7,8-tetrahydropterin + Acetaldehyde + Triphosphate [EC 4.1.2.50]. Catalysed by 6-pyruvoyltetrahydropterin/6-carboxytetrahydropterin synthase (queD, ptpS, K01737).
Step 6: 6-Carboxy-5,6,7,8-tetrahydropterin <=> 7-Carboxy-7-carbaguanine. Reaction R10002: 6-Carboxy-5,6,7,8-tetrahydropterin <=> 7-Carboxy-7-carbaguanine + Ammonia [EC 4.3.99.3]. Catalysed by 7-carboxy-7-deazaguanine synthase (queE, K10026).
Step 7: 7-Carboxy-7-carbaguanine <=> 7-Cyano-7-carbaguanine. Reaction R09978: 2 ATP + Ammonia + 7-Carboxy-7-carbaguanine <=> 2 AMP + 2 Diphosphate + 7-Cyano-7-carbaguanine [EC 6.3.4.20]. Catalysed by 7-cyano-7-deazaguanine synthase (queC, K06920).
Step 8: 7-Cyano-7-carbaguanine <=> 7-Aminomethyl-7-carbaguanine. Reaction R07605: 7-Aminomethyl-7-carbaguanine + 2 NADP+ <=> 7-Cyano-7-carbaguanine + 2 NADPH + 2 H+ [EC 1.7.1.13]. Catalysed by 7-cyano-7-deazaguanine reductase (queF, K06879); 7-cyano-7-deazaguanine reductase (queF, K09457).

Lysine biosynthesis, DAP dehydrogenase pathway, aspartate => lysine (module M00526):
Step 1: L-Aspartate <=> 4-Phospho-L-aspartate. Reaction R00480 (lysC, thrA, metL, lysAC), as in step 1 of module M00525.
Step 2: 4-Phospho-L-aspartate <=> L-Aspartate 4-semialdehyde. Reaction R02291 (asd), as in step 2 of module M00525.
Step 3: L-Aspartate 4-semialdehyde <=> (2S,4S)-4-Hydroxy-2,3,4,5-tetrahydrodipicolinate. Reaction R10147 (dapA), as in step 3 of module M00525.
Step 4: (2S,4S)-4-Hydroxy-2,3,4,5-tetrahydrodipicolinate <=> 2,3,4,5-Tetrahydrodipicolinate. Reaction R04198 (dapB), as in step 4 of module M00525. Alternatively: Reaction R04199 (dapB), as in step 4 of module M00525.
Step 5: 2,3,4,5-Tetrahydrodipicolinate <=> L-2-Amino-6-oxoheptanedioate. Reaction R04336: L-2-Amino-6-oxoheptanedioate <=> 2,3,4,5-Tetrahydrodipicolinate + H2O. Non-enzymatic.
Step 6: L-2-Amino-6-oxoheptanedioate <=> meso-2,6-Diaminoheptanedioate. Reaction R02755: meso-2,6-Diaminoheptanedioate + NADP+ + H2O <=> L-2-Amino-6-oxoheptanedioate + Ammonia + NADPH + H+ [EC 1.4.1.16]. Catalysed by diaminopimelate dehydrogenase (dapdh, K03340).
Step 7: meso-2,6-Diaminoheptanedioate <=> L-Lysine. Reaction R00451 (lysA, lysAC), as in step 9 of module M00525.

Lysine biosynthesis, DAP aminotransferase pathway, aspartate => lysine (module M00527):
Step 1: L-Aspartate <=> 4-Phospho-L-aspartate. Reaction R00480 (lysC, thrA, metL, lysAC), as in step 1 of module M00525.
Step 2: 4-Phospho-L-aspartate <=> L-Aspartate 4-semialdehyde. Reaction R02291 (asd), as in step 2 of module M00525.
Step 3: L-Aspartate 4-semialdehyde <=> (2S,4S)-4-Hydroxy-2,3,4,5-tetrahydrodipicolinate. Reaction R10147 (dapA), as in step 3 of module M00525.
Step 4: (2S,4S)-4-Hydroxy-2,3,4,5-tetrahydrodipicolinate <=> 2,3,4,5-Tetrahydrodipicolinate. Reaction R04198 (dapB), as in step 4 of module M00525. Alternatively: Reaction R04199 (dapB), as in step 4 of module M00525.
Step 5: 2,3,4,5-Tetrahydrodipicolinate <=> LL-2,6-Diaminoheptanedioate. Reaction R07613: LL-2,6-Diaminoheptanedioate + 2-Oxoglutarate <=> 2,3,4,5-Tetrahydrodipicolinate + L-Glutamate + H2O [EC 2.6.1.83]. Catalysed by LL-diaminopimelate aminotransferase (K10206).
Step 6: LL-2,6-Diaminoheptanedioate <=> meso-2,6-Diaminoheptanedioate. Reaction R02735 (dapF), as in step 8 of module M00525.
Step 7: meso-2,6-Diaminoheptanedioate <=> L-Lysine. Reaction R00451 (lysA, lysAC), as in step 9 of module M00525.

Shikimate pathway, phosphoenolpyruvate + erythrose-4P => chorismate (module M00022):
Step 1: Phosphoenolpyruvate + D-Erythrose 4-phosphate <=> 2-Dehydro-3-deoxy-D-arabino-heptonate 7-phosphate. Reaction R01826: Phosphoenolpyruvate + D-Erythrose 4-phosphate + H2O <=> 2-Dehydro-3-deoxy-D-arabino-heptonate 7-phosphate + Orthophosphate [EC 2.5.1.54]. Catalysed by 3-deoxy-7-phosphoheptulonate synthase (aroF, aroG, K01626); 3-deoxy-7-phosphoheptulonate synthase (AROA2, aroA, K03856); 3-deoxy-7-phosphoheptulonate synthase / chorismate mutase (aroG, aroA, K13853).
Step 2: 2-Dehydro-3-deoxy-D-arabino-heptonate 7-phosphate <=> 3-Dehydroquinate. Reaction R03083: 2-Dehydro-3-deoxy-D-arabino-heptonate 7-phosphate <=> 3-Dehydroquinate + Orthophosphate [EC 4.2.3.4]. Catalysed by 3-dehydroquinate synthase (aroB, K01735); shikimate kinase / 3-dehydroquinate synthase (aroKB, K13829); pentafunctional AROM polypeptide (ARO1, K13830).
Step 3: 3-Dehydroquinate <=> 3-Dehydroshikimate. Reaction R03084: 3-Dehydroquinate <=> 3-Dehydroshikimate + H2O [EC 4.2.1.10]. Catalysed by 3-dehydroquinate dehydratase I (aroD, K03785); 3-dehydroquinate dehydratase II (aroQ, qutE, K03786); pentafunctional AROM polypeptide (ARO1, K13830); 3-dehydroquinate dehydratase / shikimate dehydrogenase (aroDE, DHQ-SDH, K13832).
Step 4: 3-Dehydroshikimate <=> Shikimate. Reaction R02413: Shikimate + NADP+ <=> 3-Dehydroshikimate + NADPH + H+ [EC 1.1.1.25, 1.1.1.282]. Catalysed by shikimate dehydrogenase (aroE, K00014); quinate/shikimate dehydrogenase (ydiB, K05887); pentafunctional AROM polypeptide (ARO1, K13830); 3-dehydroquinate dehydratase / shikimate dehydrogenase (aroDE, DHQ-SDH, K13832).
Step 5: Shikimate <=> Shikimate 3-phosphate. Reaction R02412: ATP + Shikimate <=> ADP + Shikimate 3-phosphate [EC 2.7.1.71]. Catalysed by shikimate kinase (aroK, aroL, K00891); shikimate kinase / 3-dehydroquinate synthase (aroKB, K13829); pentafunctional AROM polypeptide (ARO1, K13830).
Step 6: Shikimate 3-phosphate <=> 5-O-(1-Carboxyvinyl)-3-phosphoshikimate. Reaction R03460: Phosphoenolpyruvate + Shikimate 3-phosphate <=> Orthophosphate + 5-O-(1-Carboxyvinyl)-3-phosphoshikimate [EC 2.5.1.19]. Catalysed by 3-phosphoshikimate 1-carboxyvinyltransferase (aroA, K00800); pentafunctional AROM polypeptide (ARO1, K13830); cyclohexadieny/prephenate dehydrogenase / 3-phosphoshikimate 1-carboxyvinyltransferase (K24018).
Step 7: 5-O-(1-Carboxyvinyl)-3-phosphoshikimate <=> Chorismate. Reaction R01714: 5-O-(1-Carboxyvinyl)-3-phosphoshikimate <=> Chorismate + Orthophosphate [EC 4.2.3.5]. Catalysed by chorismate synthase (aroC, K01736).

Methanogenesis, acetate => methane (module M00357):
Step 1: Acetate <=> Acetyl phosphate. Reaction R00315: ATP + Acetate <=> ADP + Acetyl phosphate [EC 2.7.2.1, 2.7.2.15]. Catalysed by acetate kinase (ackA, K00925).
Step 2: Acetyl phosphate <=> Acetyl-CoA. Reaction R00230: Acetyl-CoA + Orthophosphate <=> CoA + Acetyl phosphate [EC 2.3.1.8]. Catalysed by phosphate acetyltransferase (pta, K00625); phosphotransacetylase (eutD, K04020); phosphate acetyltransferase (pta, K13788); putative phosphotransacetylase (K15024).
- Alternative to steps 1-2: Acetate <=> Acetyl-CoA. Reaction R00235: ATP + Acetate + CoA <=> AMP + Diphosphate + Acetyl-CoA [EC 6.2.1.1]. Catalysed by acetyl-CoA synthetase (ACSS1_2, acs, K01895); acetate/butyrate---CoA ligase (AAE7, ACN1, K01913).
Step 3: Acetyl-CoA <=> 5-Methyl-5,6,7,8-tetrahydromethanopterin. Reaction R09096: Acetyl-CoA + 5,6,7,8-Tetrahydromethanopterin <=> CoA + 5-Methyl-5,6,7,8-tetrahydromethanopterin + CO. Catalysed by acetyl-CoA decarbonylase/synthase, CODH/ACS complex subunit beta (cdhC, K00193); acetyl-CoA decarbonylase/synthase, CODH/ACS complex subunit delta (cdhD, acsD, K00194); acetyl-CoA decarbonylase/synthase, CODH/ACS complex subunit gamma (cdhE, acsC, K00197).
Step 4: 5-Methyl-5,6,7,8-tetrahydromethanopterin + Coenzyme M => 2-(Methylthio)ethanesulfonate. Reaction R04347 (mtrA, mtrB, mtrC, mtrD, mtrE, mtrF, mtrG, mtrH), as in step 6 of module M00567.
Step 5: 2-(Methylthio)ethanesulfonate + Coenzyme B <=> Methane + Coenzyme M 7-mercaptoheptanoylthreonine-phosphate heterodisulfide. Reaction R04541 (mcrA, mcrB, mcrG), as in step 7 of module M00567.
Step 6: Coenzyme M 7-mercaptoheptanoylthreonine-phosphate heterodisulfide <=> Coenzyme B + Coenzyme M. Reaction R11931 (hdrA2, hdrB2, hdrC2, hdrA1, hdrB1, hdrC1), as in step 8 of module M00567. Alternatively: Reaction R04540 (hdrD, hdrE), as in step 8 of module M00567. Alternatively: Reaction R11928 (hdrA2, hdrB2, hdrC2), as in step 8 of module M00567. Alternatively: Reaction R11943 (hdrA2, hdrB2, hdrC2, mvhA, mvhD, mvhG), as in step 8 of module M00567. Alternatively: Reaction R11944 (fdhB, hdrA2, hdrB2, hdrC2, mvhD, fdhA), as in step 8 of module M00567.

Ascorbate biosynthesis, animals, glucose-1P => ascorbate (module M00129):
Step 1: D-Glucose 1-phosphate <=> UDP-glucose. Reaction R00289: UTP + D-Glucose 1-phosphate <=> Diphosphate + UDP-glucose [EC 2.7.7.64, 2.7.7.9]. Catalysed by UTP--glucose-1-phosphate uridylyltransferase (UGP2, galU, K00963); UDP-sugar pyrophosphorylase (USP, K12447); UTP---glucose-1-phosphate uridylyltransferase (UGP3, K22920); UTP---glucose-1-phosphate uridylyltransferase (cugP, K28660).
Step 2: UDP-glucose <=> UDP-glucuronate. Reaction R00286 (UGDH), as in step 1 of module M00014.
Step 3: UDP-glucuronate <=> beta-D-Glucuronoside. Reaction R01383 (UGT), as in step 2 of module M00014.
Step 4: beta-D-Glucuronoside <=> D-Glucuronate. Reaction R01478 (uidA, KL), as in step 3 of module M00014.
Step 5: D-Glucuronate <=> L-Gulonate. Reaction R01481 (AKR1A1), as in step 4 of module M00014.
